Isotretinoin
Rattus norvegicus, Comparative Toxicogenomics Database, MeSH D015474

Isotretinoin results in decreased expression of mRNA:
- Ccl2, Ccl3, Ccl5, Col1a1, Col3a1, Cxcl10, Il10, Serpine1, Tgfb1 (PMID 15972972)
- Esr2, Rara, Rarb, Rarg, Rxrb, Thra, Thrb (PMID 19041696)
- Tnf (PMID 19212007)

Isotretinoin results in decreased secretion of protein:
- Csf2, Il10, Il1a, Il1b, Il2, Il4, Il6, Tnf (PMID 15972972)

Isotretinoin results in increased expression of protein:
- Abca1, Abcg1 (PMID 17478430)
- Got1, Gpt (PMID 35906876)
- AGTR1 (PMID 19212007)
- Tnf (PMID 35752295)

Isotretinoin results in increased expression of mRNA:
- AGTR1, Fabp4, Lep, Slc2a4 (PMID 19212007)
- Pparg, Rarb (PMID 19041696)

Isotretinoin results in decreased expression of protein:
- Col1a1, Col3a1 (PMID 15972972)
- Alb (PMID 16092084)

Isotretinoin results in decreased activity of protein:
- Cat (PMID 35752295)

Isotretinoin binds to protein:
- Rxra (PMID 31566444)

Interactions in context:
- Taurine inhibits the reaction [Isotretinoin results in decreased activity of CAT protein] (PMID 35906876)
- Taurine inhibits the reaction [Isotretinoin results in increased expression of GPT protein] (PMID 35906876)
- [Isotretinoin binds to and results in decreased activity of RPE65 protein] which results in decreased abundance of Retinaldehyde (PMID 16411761)

Effects on cell and tissue processes:
- Isotretinoin results in increased apoptotic process, in Liver (PMID 35906876)
- Taurine inhibits the reaction [Isotretinoin results in increased apoptotic process], in Liver (PMID 35906876)
- Isotretinoin affects detection of oxidative stress (PMID 35752295)
- [Isotretinoin affects detection of oxidative stress] which results in increased abundance of Thiobarbituric Acid Reactive Substances (PMID 35752295)
- Isotretinoin affects glutathione metabolic process (PMID 35752295)
- [Isotretinoin affects glutathione metabolic process] which results in decreased abundance of Glutathione (PMID 35752295)
- Isotretinoin inhibits the reaction [iron(II)-ascorbic acid complex results in increased membrane lipid catabolic process], in Microsomes, Liver (PMID 2253899)
- Isotretinoin results in increased membrane lipid catabolic process, in Liver (PMID 35906876)
- Taurine inhibits the reaction [Isotretinoin results in increased membrane lipid catabolic process], in Liver (PMID 35906876)
- Isotretinoin results in increased positive regulation of DNA-binding transcription factor activity, in Pituitary Gland, Cell Line, Tumor (PMID 31566444)
- [laquinimod analog affects retinoid metabolic process] which results in decreased abundance of Isotretinoin, in Serum (PMID 28433708)
- [tasquinimod analog affects retinoid metabolic process] which results in decreased abundance of Isotretinoin, in Serum (PMID 28433708)
